iRM23NL: Genome-scale metabolic model of Rothia mucilaginosa DSM20746 (BioModels MODEL2310240001): Biosynthesis of siderophore group nonribosomal peptides
Organism: Rothia mucilaginosa ATCC 25296
3 reactions and 3 genes.

1. Isochorismate synthase, EC 5.4.4.2
   Chorismate <-> Isochorismate  (cytosol)
   Genes: ROTMU0001_RS03655

2. Isochorismatase, EC 3.3.2.1
   H2O + Isochorismate -> 2,3-Dihydro-2,3-dihydroxybenzoate + Pyruvate  (cytosol)
   Genes: ROTMU0001_RS03645

3. 2,3-dihydro-2,3-dihydroxybenzoate dehydrogenase, EC 1.3.1.28
   2,3-Dihydro-2,3-dihydroxybenzoate + Nicotinamide adenine dinucleotide -> 2,3-Dihydroxybenzoate + H+ + Nicotinamide adenine dinucleotide - reduced  (cytosol)
   Genes: ROTMU0001_RS03650

Genes: ROTMU0001_RS03650, ROTMU0001_RS03655, ROTMU0001_RS03645